Acetaminophen (part 18 of 20)
Mus musculus, Comparative Toxicogenomics Database, MeSH D000082

- Deferoxamine inhibits the reaction [[Acetaminophen affects glutathione metabolic process] which results in increased abundance of Glutathione Disulfide], in Liver (PMID 39367970)
- Farnesol inhibits the reaction [[Acetaminophen affects glutathione metabolic process] which results in decreased abundance of Glutathione], in Liver (PMID 37458150)
- fasudil inhibits the reaction [Acetaminophen results in increased glutathione metabolic process], in Liver (PMID 34078832)
- fasudil inhibits the reaction [[Acetaminophen results in increased glutathione metabolic process] which results in decreased abundance of Glutathione], in Liver (PMID 34078832)
- Fomepizole inhibits the reaction [[Acetaminophen affects glutathione metabolic process] results in decreased abundance of [Glutathione co-treated with Glutathione Disulfide]], in Liver (PMID 29739258)
- GSK2795039 inhibits the reaction [[Acetaminophen affects glutathione metabolic process] which results in decreased abundance of Glutathione], in Liver (PMID 38825056)
- [IL33 protein affects the susceptibility to Acetaminophen] which affects glutathione metabolic process, in Liver (PMID 33887374)
- [[IL33 protein affects the susceptibility to Acetaminophen] which affects glutathione metabolic process] which affects the abundance of Glutathione, in Liver (PMID 33887374)
- lophirone B inhibits the reaction [Acetaminophen results in increased glutathione metabolic process], in Liver (PMID 29697884)
- lophirone B inhibits the reaction [[Acetaminophen results in increased glutathione metabolic process] which results in decreased abundance of Glutathione], in Liver (PMID 29697884)
- lophirone C inhibits the reaction [Acetaminophen results in increased glutathione metabolic process], in Liver (PMID 29697884)
- lophirone C inhibits the reaction [[Acetaminophen results in increased glutathione metabolic process] which results in decreased abundance of Glutathione], in Liver (PMID 29697884)
- MitoTEMPO inhibits the reaction [Acetaminophen affects glutathione metabolic process], in Liver (PMID 27002509)
- MitoTEMPO inhibits the reaction [[Acetaminophen affects glutathione metabolic process] which results in increased abundance of Glutathione Disulfide], in Liver (PMID 27002509)
- naringin inhibits the reaction [Acetaminophen results in increased glutathione metabolic process], in Liver (PMID 35179299)
- naringin inhibits the reaction [[Acetaminophen results in increased glutathione metabolic process] which results in decreased abundance of Glutathione], in Liver (PMID 35179299)
- Niacinamide inhibits the reaction [[Acetaminophen affects glutathione metabolic process] which results in decreased abundance of Glutathione], in Liver (PMID 33949241)
- OGT gene mutant form affects the reaction [Acetaminophen affects glutathione metabolic process], in Liver (PMID 29325178)
- Peptides inhibits the reaction [Acetaminophen affects glutathione metabolic process], in Liver (PMID 28687253)
- Peptides inhibits the reaction [[Acetaminophen affects glutathione metabolic process] which results in increased abundance of Glutathione Disulfide], in Liver (PMID 28687253)
- Plant Extracts inhibits the reaction [[Acetaminophen affects glutathione metabolic process] which results in decreased abundance of Glutathione], in Liver (PMID 32677766)
- Plant Extracts inhibits the reaction [[Acetaminophen affects glutathione metabolic process] which results in increased abundance of Glutathione Disulfide], in Liver (PMID 32677766)
- Resveratrol inhibits the reaction [Acetaminophen results in increased glutathione metabolic process], in Liver (PMID 25956474)
- Resveratrol inhibits the reaction [[Acetaminophen results in increased glutathione metabolic process] which results in decreased abundance of Glutathione], in Liver (PMID 25956474)
- Rosiglitazone inhibits the reaction [Acetaminophen affects glutathione metabolic process], in Liver (PMID 27866976)
- Rosiglitazone inhibits the reaction [[Acetaminophen affects glutathione metabolic process] which results in decreased abundance of Glutathione], in Liver (PMID 27866976)
- [sulforaphane co-treated with Acetaminophen] affects glutathione metabolic process, in Liver (PMID 37598316)
- Acetaminophen results in decreased glutathione peroxidase activity, in Liver (PMID 26772156, 26969520, 32677766)
- Acetaminophen results in increased glutathione peroxidase activity, in Liver (PMID 32677766)
- Acetylcysteine inhibits the reaction [Acetaminophen results in decreased glutathione peroxidase activity], in Liver (PMID 37458150)
- allyl methyl disulfide inhibits the reaction [Acetaminophen results in decreased glutathione peroxidase activity], in Liver (PMID 26969520)
- Farnesol inhibits the reaction [Acetaminophen results in decreased glutathione peroxidase activity], in Liver (PMID 37458150)
- hyperoside inhibits the reaction [Acetaminophen results in decreased glutathione peroxidase activity], in Liver (PMID 26772156)
- Plant Extracts inhibits the reaction [Acetaminophen results in decreased glutathione peroxidase activity], in Liver (PMID 32677766)
- Acetaminophen results in decreased glutathione transferase activity, in Liver (PMID 32677766, 37458150)
- [Acetaminophen results in increased negative regulation of transferase activity] which results in decreased glutathione transferase activity, in Liver (PMID 34078832)
- Acetylcysteine inhibits the reaction [Acetaminophen results in decreased glutathione transferase activity], in Liver (PMID 37458150)
- Farnesol inhibits the reaction [Acetaminophen results in decreased glutathione transferase activity], in Liver (PMID 37458150)
- fasudil inhibits the reaction [[Acetaminophen results in increased negative regulation of transferase activity] which results in decreased glutathione transferase activity], in Liver (PMID 34078832)
- Plant Extracts inhibits the reaction [Acetaminophen results in decreased glutathione transferase activity], in Liver (PMID 32677766)
- Acetaminophen results in increased glycogen catabolic process, in Hepatocytes, Cells, Cultured (PMID 8690080)
- Fructose inhibits the reaction [Acetaminophen results in increased glycogen catabolic process], in Hepatocytes, Cells, Cultured (PMID 8690080)
- [Acetaminophen co-treated with (3R)-((2,3-dihydro-5-methyl-3-((4-morpholinyl)methyl)pyrrolo-(1,2,3-de)-1,4-benzoxazin-6-yl)(1-naphthalenyl))methanone] results in decreased habituation (PMID 30165669)
- [Acetaminophen results in increased hepatocyte apoptotic process] which results in increased necrotic cell death, in Liver, Hepatocytes (PMID 37107324)
- nuciferine inhibits the reaction [[Acetaminophen results in increased hepatocyte apoptotic process] which results in increased necrotic cell death], in Liver, Hepatocytes (PMID 37107324)
- Acetaminophen affects hydrogen peroxide metabolic process, in Liver (PMID 33571619)
- Acetaminophen affects hydrogen peroxide metabolic process, in Hepatocytes, Cells, Cultured (PMID 33571619)
- [Acetaminophen affects hydrogen peroxide metabolic process] which results in increased abundance of Hydrogen Peroxide, in Liver (PMID 33571619)
- [Acetaminophen affects hydrogen peroxide metabolic process] which results in increased abundance of Hydrogen Peroxide, in Hepatocytes, Cells, Cultured (PMID 33571619)
- Acetaminophen affects inflammatory response (PMID 22319198)
- Acetaminophen results in increased inflammatory response, in Liver (PMID 31967706)
- Acetaminophen results in increased inflammatory response, in Hepatocytes (PMID 39617257)
- cobra venom factor inhibits the reaction [Acetaminophen affects inflammatory response] (PMID 22319198)
- Irbesartan inhibits the reaction [Acetaminophen results in increased inflammatory response], in Liver (PMID 31967706)
- Acetaminophen results in increased interleukin-10 production, in Liver (PMID 22319198)
- cobra venom factor inhibits the reaction [Acetaminophen results in increased interleukin-10 production], in Liver (PMID 22319198)
- Acetaminophen results in increased interleukin-6 production, in Liver (PMID 22319198)
- cobra venom factor inhibits the reaction [Acetaminophen results in increased interleukin-6 production], in Liver (PMID 22319198)
- Acetaminophen results in increased intracellular sequestering of iron ion, in Hepatocytes, Cell Line, Tumor, Cytoplasm (PMID 34401974)
- Acetaminophen results in increased intracellular sequestering of iron ion, in Hepatocytes, Cell Line, Tumor, Mitochondria (PMID 34401974)
- ferrostatin-1 inhibits the reaction [Acetaminophen results in increased intracellular sequestering of iron ion], in Hepatocytes, Cell Line, Tumor, Cytoplasm (PMID 34401974)
- ferrostatin-1 inhibits the reaction [Acetaminophen results in increased intracellular sequestering of iron ion], in Hepatocytes, Cell Line, Tumor, Mitochondria (PMID 34401974)
- Membrane Transport Modulators inhibits the reaction [Acetaminophen results in increased intracellular sequestering of iron ion], in Hepatocytes, Cell Line, Tumor, Cytoplasm (PMID 34401974)
- Membrane Transport Modulators inhibits the reaction [Acetaminophen results in increased intracellular sequestering of iron ion], in Hepatocytes, Cell Line, Tumor, Mitochondria (PMID 34401974)
- Acetaminophen affects iron ion homeostasis, in Spleen (PMID 38825056)
- [Acetaminophen affects iron ion homeostasis] which results in increased abundance of Iron, in Spleen (PMID 38825056)
- 2,4,6-trihydroxyacetophenone inhibits the reaction [Acetaminophen results in increased lactate dehydrogenase activity], in Hepatocytes (PMID 30287234)
- Acetaminophen results in increased lactate dehydrogenase activity, in Serum (PMID 26969520, 28435131)
- Acetaminophen results in increased lactate dehydrogenase activity, in Hepatocytes (PMID 30287234)
- Acetylcysteine inhibits the reaction [Acetaminophen results in increased lactate dehydrogenase activity], in Serum (PMID 28435131)
- allyl methyl disulfide inhibits the reaction [Acetaminophen results in increased lactate dehydrogenase activity], in Serum (PMID 26969520)
- [celastrol co-treated with coomassie Brilliant Blue] inhibits the reaction [Acetaminophen results in increased lactate dehydrogenase activity], in Serum (PMID 28435131)
- celastrol inhibits the reaction [Acetaminophen results in increased lactate dehydrogenase activity], in Serum (PMID 28435131)
- coomassie Brilliant Blue inhibits the reaction [Acetaminophen results in increased lactate dehydrogenase activity], in Serum (PMID 28435131)
- Phloretin inhibits the reaction [Acetaminophen results in increased lactate dehydrogenase activity], in Hepatocytes (PMID 30287234)
- Acetaminophen affects lactate metabolic process, in Serum (PMID 23333575)
- Genistein inhibits the reaction [Acetaminophen affects lactate metabolic process], in Blood (PMID 23333575)
- (4-(((2-(3-fluoro-4-(trifluoromethyl)phenyl)-4-methyl-1,3-thiazol-5-yl)methyl)sulfanyl)-2-methylphenoxy)acetic acid inhibits the reaction [Acetaminophen results in increased L-alanine:2-oxoglutarate aminotransferase activity], in Serum (PMID 39617257)
- (4-(((2-(3-fluoro-4-(trifluoromethyl)phenyl)-4-methyl-1,3-thiazol-5-yl)methyl)sulfanyl)-2-methylphenoxy)acetic acid inhibits the reaction [[Acetaminophen results in increased L-alanine:2-oxoglutarate aminotransferase activity] which results in increased activity of GPT protein], in Serum (PMID 39617257)
- Acetaminophen results in increased L-alanine:2-oxoglutarate aminotransferase activity, in Serum (PMID 39617257, 39827450)
- [Acetaminophen results in increased L-alanine:2-oxoglutarate aminotransferase activity] which results in increased activity of GPT protein, in Serum (PMID 39617257, 39827450)
- Acetylcysteine promotes the reaction [(4-(((2-(3-fluoro-4-(trifluoromethyl)phenyl)-4-methyl-1,3-thiazol-5-yl)methyl)sulfanyl)-2-methylphenoxy)acetic acid inhibits the reaction [[Acetaminophen results in increased L-alanine:2-oxoglutarate aminotransferase activity] which results in increased activity of GPT protein]], in Serum (PMID 39617257)
- Acetaminophen affects L-alanine catabolic process, in Serum (PMID 23333575)
- Genistein inhibits the reaction [Acetaminophen affects L-alanine catabolic process], in Serum (PMID 23333575)
- 1-aminobenzotriazole inhibits the reaction [Acetaminophen results in increased L-aspartate:2-oxoglutarate aminotransferase activity], in Blood (PMID 36227364)
- (4-(((2-(3-fluoro-4-(trifluoromethyl)phenyl)-4-methyl-1,3-thiazol-5-yl)methyl)sulfanyl)-2-methylphenoxy)acetic acid inhibits the reaction [Acetaminophen results in increased L-aspartate:2-oxoglutarate aminotransferase activity], in Serum (PMID 39617257)
- Acetaminophen results in increased L-aspartate:2-oxoglutarate aminotransferase activity, in Serum (PMID 27720869, 28286204, 28435131)
- Acetaminophen results in increased L-aspartate:2-oxoglutarate aminotransferase activity, in Blood (PMID 36227364)
- Acetylcysteine inhibits the reaction [Acetaminophen results in increased L-aspartate:2-oxoglutarate aminotransferase activity], in Serum (PMID 27720869, 28435131)
- acetylleucyl-leucyl-norleucinal inhibits the reaction [Acetaminophen results in increased L-aspartate:2-oxoglutarate aminotransferase activity], in Serum (PMID 35713544)
- Betaine inhibits the reaction [Acetaminophen results in increased L-aspartate:2-oxoglutarate aminotransferase activity], in Serum (PMID 32081044)
- caffeic acid inhibits the reaction [Acetaminophen results in increased L-aspartate:2-oxoglutarate aminotransferase activity], in Serum (PMID 27720869)
- calpeptin inhibits the reaction [Acetaminophen results in increased L-aspartate:2-oxoglutarate aminotransferase activity], in Serum (PMID 35713544)
- [celastrol co-treated with coomassie Brilliant Blue] inhibits the reaction [Acetaminophen results in increased L-aspartate:2-oxoglutarate aminotransferase activity], in Serum (PMID 28435131)
- celastrol inhibits the reaction [Acetaminophen results in increased L-aspartate:2-oxoglutarate aminotransferase activity], in Serum (PMID 28435131)
- coomassie Brilliant Blue inhibits the reaction [Acetaminophen results in increased L-aspartate:2-oxoglutarate aminotransferase activity], in Serum (PMID 28435131)
- EGR1 protein affects the reaction [Acetaminophen results in increased L-aspartate:2-oxoglutarate aminotransferase activity], in Serum (PMID 28286204)
- necrostatin-1 inhibits the reaction [Acetaminophen results in increased L-aspartate:2-oxoglutarate aminotransferase activity], in Serum (PMID 33021112)
- Plant Extracts inhibits the reaction [Acetaminophen results in increased L-aspartate:2-oxoglutarate aminotransferase activity], in Serum (PMID 32677766)
- sodium boranocarbonate inhibits the reaction [Acetaminophen results in increased L-aspartate:2-oxoglutarate aminotransferase activity], in Serum (PMID 30273691)
- Acetaminophen affects learning, in Brain (PMID 24361869)
- 3-(4-chlorophenyl)-3-(2-(dimethylamino)ethyl)isochroman-1-one inhibits the reaction [SB 657510 inhibits the reaction [Acetaminophen results in increased leukocyte migration involved in inflammatory response]], in Liver (PMID 26176337)
- Acetaminophen results in increased leukocyte migration involved in inflammatory response, in Liver (PMID 26176337, 26969520, 27826632)
- allyl methyl disulfide inhibits the reaction [Acetaminophen results in increased leukocyte migration involved in inflammatory response], in Liver (PMID 26969520)
- Betaine inhibits the reaction [Acetaminophen results in increased leukocyte migration involved in inflammatory response], in Liver (PMID 32081044)
- EGR1 protein affects the reaction [Acetaminophen results in increased leukocyte migration involved in inflammatory response], in Liver (PMID 28286204)
- PANX1 protein modified form inhibits the reaction [Acetaminophen results in increased leukocyte migration involved in inflammatory response], in Liver (PMID 27826632)
- SB 657510 inhibits the reaction [Acetaminophen results in increased leukocyte migration involved in inflammatory response], in Liver (PMID 26176337)
- SESN2 protein inhibits the reaction [Acetaminophen results in increased leukocyte migration involved in inflammatory response], in Liver (PMID 28209544)
- Acetaminophen affects lipid catabolic process, in Liver (PMID 31967706, 32040233, 32677766)
- Acetaminophen affects lipid catabolic process, in Hepatocytes, Cells, Cultured (PMID 33571619)
- [Acetaminophen affects lipid catabolic process] which results in increased abundance of Malondialdehyde, in Liver (PMID 31967706, 32040233, 32677766)
- [Acetaminophen affects lipid catabolic process] which results in increased abundance of Malondialdehyde, in Hepatocytes, Cells, Cultured (PMID 33571619)
- Acetaminophen results in increased lipid catabolic process, in Liver (PMID 15669031, 26176337, 26602168)
- Acetaminophen results in increased lipid catabolic process, in Kidney (PMID 15669031)
- Acetaminophen results in increased lipid catabolic process, in Serum (PMID 28435131)
- [Acetaminophen results in increased lipid catabolic process] which results in increased abundance of Malondialdehyde, in Liver (PMID 31444509, 31524377, 31697998)
- Acetylcysteine inhibits the reaction [Acetaminophen results in increased lipid catabolic process], in Liver (PMID 27720869, 30423402)
- allicin inhibits the reaction [[Acetaminophen affects lipid catabolic process] which results in increased abundance of Malondialdehyde], in Liver (PMID 32040233)
- allyl methyl disulfide inhibits the reaction [Acetaminophen results in increased lipid catabolic process], in Liver (PMID 26969520)
- [amlexanox co-treated with Acetaminophen] affects lipid catabolic process, in Hepatocytes, Cells, Cultured (PMID 31697998)
- [[amlexanox co-treated with Acetaminophen] affects lipid catabolic process] which affects the abundance of Malondialdehyde, in Hepatocytes, Cells, Cultured (PMID 31697998)
- amlexanox inhibits the reaction [[Acetaminophen results in increased lipid catabolic process] which results in increased abundance of Malondialdehyde], in Liver (PMID 31697998)
- caffeic acid inhibits the reaction [Acetaminophen results in increased lipid catabolic process], in Liver (PMID 27720869)
- [CAT protein affects the susceptibility to Acetaminophen] which affects lipid catabolic process, in Liver (PMID 34390818)
- [[CAT protein affects the susceptibility to Acetaminophen] which affects lipid catabolic process] which affects the abundance of 4-hydroxy-2-nonenal, in Liver (PMID 34390818)
- [celastrol co-treated with coomassie Brilliant Blue] inhibits the reaction [Acetaminophen results in increased lipid catabolic process], in Serum (PMID 28435131)
- celastrol inhibits the reaction [Acetaminophen results in increased lipid catabolic process], in Serum (PMID 28435131)
- coomassie Brilliant Blue inhibits the reaction [Acetaminophen results in increased lipid catabolic process], in Serum (PMID 28435131)
- Curcumin inhibits the reaction [Acetaminophen results in increased lipid catabolic process], in Liver (PMID 30423402)
- Curcumin metabolite inhibits the reaction [Acetaminophen results in increased lipid catabolic process], in Liver (PMID 30423402)
- dorsomorphin inhibits the reaction [amlexanox inhibits the reaction [[Acetaminophen results in increased lipid catabolic process] which results in increased abundance of Malondialdehyde]], in Liver (PMID 31697998)
- Guanabenz inhibits the reaction [[Acetaminophen results in increased lipid catabolic process] which results in increased abundance of Malondialdehyde], in Liver (PMID 31524377)
- hyperoside inhibits the reaction [Acetaminophen results in increased lipid catabolic process], in Liver (PMID 26772156)
- Irbesartan inhibits the reaction [[Acetaminophen affects lipid catabolic process] which results in increased abundance of Malondialdehyde], in Liver (PMID 31967706)
- Lycopene inhibits the reaction [Acetaminophen results in increased lipid catabolic process], in Liver (PMID 27989599)
- Mesna inhibits the reaction [Acetaminophen results in increased lipid catabolic process], in Kidney (PMID 15669031)
- Mesna inhibits the reaction [Acetaminophen results in increased lipid catabolic process], in Liver (PMID 15669031)
- N-Acetylcysteinamide inhibits the reaction [Acetaminophen results in increased lipid catabolic process], in Liver (PMID 26602168)
- Plant Extracts inhibits the reaction [[Acetaminophen affects lipid catabolic process] which results in increased abundance of Malondialdehyde], in Liver (PMID 32677766)
- PTGES2 protein affects the reaction [[Acetaminophen results in increased lipid catabolic process] which results in increased abundance of Malondialdehyde], in Liver (PMID 31444509)
- SB 657510 inhibits the reaction [Acetaminophen results in increased lipid catabolic process], in Liver (PMID 26176337)
- tetrahydrocurcumin inhibits the reaction [Acetaminophen results in increased lipid catabolic process], in Liver (PMID 30423402)
- Acetaminophen results in increased lipid metabolic process, in Hepatocytes, Cell Line, Tumor (PMID 34401974)
- [Acetaminophen results in increased lipid metabolic process] which results in increased abundance of Lipid Peroxides, in Hepatocytes, Cell Line, Tumor (PMID 34401974)
- ferrostatin-1 inhibits the reaction [Acetaminophen results in increased lipid metabolic process], in Hepatocytes, Cell Line, Tumor (PMID 34401974)
- ferrostatin-1 inhibits the reaction [[Acetaminophen results in increased lipid metabolic process] which results in increased abundance of Lipid Peroxides], in Hepatocytes, Cell Line, Tumor (PMID 34401974)
- Membrane Transport Modulators inhibits the reaction [Acetaminophen results in increased lipid metabolic process], in Hepatocytes, Cell Line, Tumor (PMID 34401974)
- Membrane Transport Modulators inhibits the reaction [[Acetaminophen results in increased lipid metabolic process] which results in increased abundance of Lipid Peroxides], in Hepatocytes, Cell Line, Tumor (PMID 34401974)
- SMPD1 protein inhibits the reaction [Acetaminophen results in increased lipid metabolic process], in Hepatocytes, Cell Line, Tumor (PMID 34401974)
- SMPD1 protein inhibits the reaction [[Acetaminophen results in increased lipid metabolic process] which results in increased abundance of Lipid Peroxides], in Hepatocytes, Cell Line, Tumor (PMID 34401974)
- TAZ protein inhibits the reaction [Acetaminophen results in increased lipid metabolic process], in Hepatocytes, Cell Line, Tumor (PMID 34401974)
- TAZ protein inhibits the reaction [[Acetaminophen results in increased lipid metabolic process] which results in increased abundance of Lipid Peroxides], in Hepatocytes, Cell Line, Tumor (PMID 34401974)
- AADAC protein affects the reaction [[Acetaminophen results in increased lipid oxidation] which results in increased abundance of Malondialdehyde], in Liver (PMID 39367970)
- Acetaminophen results in increased lipid oxidation, in Liver, Hepatocytes (PMID 25818464)
- Acetaminophen results in increased lipid oxidation, in Liver (PMID 27161652, 27866976, 29355602)
- Acetaminophen results in increased lipid oxidation, in Kidney (PMID 30099449)
- [Acetaminophen results in increased lipid oxidation] which results in increased abundance of Lipid Peroxides, in Liver (PMID 27161652)
- [Acetaminophen results in increased lipid oxidation] which results in increased abundance of Malondialdehyde, in Liver (PMID 27161652, 27866976, 29355602)
- [Acetaminophen results in increased lipid oxidation] which results in increased abundance of Malondialdehyde, in Kidney (PMID 30099449)
- Acetylcysteine inhibits the reaction [[Acetaminophen results in increased lipid oxidation] which results in increased abundance of Malondialdehyde], in Liver (PMID 37458150)
- andrographolide inhibits the reaction [Acetaminophen results in increased lipid oxidation], in Liver (PMID 29355602)
- andrographolide inhibits the reaction [[Acetaminophen results in increased lipid oxidation] which results in increased abundance of Malondialdehyde], in Liver (PMID 29355602)
- Betaine inhibits the reaction [[Acetaminophen results in increased lipid oxidation] which results in increased abundance of Malondialdehyde], in Liver (PMID 32081044)
- Biflavonoids inhibits the reaction [Acetaminophen results in increased lipid oxidation], in Liver (PMID 27161652)
- Biflavonoids inhibits the reaction [[Acetaminophen results in increased lipid oxidation] which results in increased abundance of Lipid Peroxides], in Liver (PMID 27161652)
- Biflavonoids inhibits the reaction [[Acetaminophen results in increased lipid oxidation] which results in increased abundance of Malondialdehyde], in Liver (PMID 27161652)
- Deferoxamine affects the reaction [AADAC protein affects the reaction [[Acetaminophen results in increased lipid oxidation] which results in increased abundance of Malondialdehyde]], in Liver (PMID 39367970)
- Deferoxamine inhibits the reaction [[Acetaminophen results in increased lipid oxidation] which results in increased abundance of Malondialdehyde], in Liver (PMID 39367970)
- Farnesol inhibits the reaction [[Acetaminophen results in increased lipid oxidation] which results in increased abundance of Malondialdehyde], in Liver (PMID 37458150)
- fasudil inhibits the reaction [Acetaminophen results in increased lipid oxidation], in Liver (PMID 34078832)
- fasudil inhibits the reaction [[Acetaminophen results in increased lipid oxidation] which results in increased abundance of Malondialdehyde], in Liver (PMID 34078832)
- lophirone B inhibits the reaction [Acetaminophen results in increased lipid oxidation], in Liver (PMID 29697884)
- lophirone B inhibits the reaction [[Acetaminophen results in increased lipid oxidation] which results in increased abundance of Malondialdehyde], in Liver (PMID 29697884)
- lophirone C inhibits the reaction [Acetaminophen results in increased lipid oxidation], in Liver (PMID 29697884)
- lophirone C inhibits the reaction [[Acetaminophen results in increased lipid oxidation] which results in increased abundance of Malondialdehyde], in Liver (PMID 29697884)
- naringin inhibits the reaction [Acetaminophen results in increased lipid oxidation], in Liver (PMID 35179299)
- naringin inhibits the reaction [[Acetaminophen results in increased lipid oxidation] which results in increased abundance of Malondialdehyde], in Liver (PMID 35179299)
- P2RX1 protein affects the reaction [[Acetaminophen results in increased lipid oxidation] which results in increased abundance of Malondialdehyde], in Liver (PMID 37046119)
- Rosiglitazone inhibits the reaction [Acetaminophen results in increased lipid oxidation], in Liver (PMID 27866976)
- Rosiglitazone inhibits the reaction [[Acetaminophen results in increased lipid oxidation] which results in increased abundance of Malondialdehyde], in Liver (PMID 27866976)
- Rotenone inhibits the reaction [Acetaminophen results in increased lipid oxidation], in Kidney (PMID 30099449)
- Rotenone inhibits the reaction [[Acetaminophen results in increased lipid oxidation] which results in increased abundance of Malondialdehyde], in Kidney (PMID 30099449)
- sulforaphane inhibits the reaction [Acetaminophen results in increased lipid oxidation], in Liver, Hepatocytes (PMID 25818464)
- vadimezan affects the reaction [P2RX1 protein affects the reaction [[Acetaminophen results in increased lipid oxidation] which results in increased abundance of Malondialdehyde]], in Liver (PMID 37046119)
- Acetaminophen results in increased liver regeneration, in Liver (PMID 29540258)
- [Acetaminophen results in increased positive regulation of cell population proliferation] which results in increased liver regeneration, in Liver (PMID 34546377)
- [[Canertinib inhibits the reaction [Acetaminophen promotes the reaction [[CCND1 protein binds to and results in increased activity of CDK4 protein] which results in increased phosphorylation of RB1 protein]]] which results in increased regulation of cell cycle] which results in decreased liver regeneration, in Liver (PMID 28123000)
- YAP1 gene mutant form promotes the reaction [[Acetaminophen results in increased positive regulation of cell population proliferation] which results in increased liver regeneration], in Liver, Hepatocytes (PMID 34546377)
- Acetaminophen affects locomotion involved in locomotory behavior (PMID 35391823, 37491939)
- Ketamine inhibits the reaction [Acetaminophen affects locomotion involved in locomotory behavior] (PMID 37491939)
- Acetaminophen results in increased lysosome, in Liver, Mitochondria (PMID 25752611)
- Chloroquine promotes the reaction [Acetaminophen results in increased lysosome], in Liver, Mitochondria (PMID 25752611)
- Acetaminophen results in increased macrophage migration, in Liver (PMID 37046119)
- P2RX1 protein affects the reaction [Acetaminophen results in increased macrophage migration], in Liver (PMID 37046119)
- vadimezan affects the reaction [P2RX1 protein affects the reaction [Acetaminophen results in increased macrophage migration]], in Liver (PMID 37046119)
- Acetaminophen results in increased membrane lipid catabolic process, in Liver (PMID 18047802, 20933533)
- Acetaminophen results in increased membrane lipid catabolic process, in Kidney (PMID 18047802)
- Cajanus cajan extract inhibits the reaction [Acetaminophen results in increased membrane lipid catabolic process], in Liver (PMID 18047802)
- Cajanus cajan extract inhibits the reaction [Acetaminophen results in increased membrane lipid catabolic process], in Kidney (PMID 18047802)
- [pimagedine co-treated with Acetaminophen] results in increased membrane lipid catabolic process, in Liver (PMID 11890740)
- Acetaminophen results in increased mitochondrial depolarization, in Hepatocytes, Cells, Cultured (PMID 31809757)
- Acetaminophen results in increased mitochondrial depolarization, in Hepatocytes, Mitochondria (PMID 37046119)
